Curated chemical-gene interactions, Comparative Toxicogenomics Database
Organism: Mus musculus

Interactions in context:
- the compound promotes the reaction [OPRM1 protein binds to PRKCG protein] (PMID 18652891, 21235400)
- the compound promotes the reaction [OPRM1 protein binds to RAF1 protein] (PMID 21235400)
- the compound promotes the reaction [OPRM1 protein binds to RGS17 protein] (PMID 18652891)
- N,N,N',N'-tetrakis(2-pyridylmethyl)ethylenediamine inhibits the reaction [the compound promotes the reaction [OPRM1 protein binds to PRKCG protein]] (PMID 21235400)
- N,N,N',N'-tetrakis(2-pyridylmethyl)ethylenediamine inhibits the reaction [the compound promotes the reaction [OPRM1 protein binds to RAF1 protein]] (PMID 21235400)

Effects on cell and tissue processes:
- [the compound results in increased abundance of Nitric Oxide] which results in increased apoptotic process, in Insulin-Secreting Cells, Cell Line (PMID 10698259)

Compound: FK 409 (MeSH C061872)
